L-cystine transport enabled by mfsd12a and ctns Drer
GO-CAM causal activity model. Organism: Danio rerio.

Activities:
1. activity of mfsd12a [genetic interaction: PMID 38545650]
   is causally upstream of or within L-cystine transport [genetic interaction: PMID 38545650]
2. activity of ctns [genetic interaction: PMID 38545650]
   is causally upstream of or within L-cystine transport [genetic interaction: PMID 38545650]

Gene products: ctns, mfsd12a